Mediator complex 2

Organism: Homo sapiens

Subunits
Mediator of RNA polymerase II transcription subunit 14 (MED14, UniProt O60244). Component of the Mediator complex, a coactivator involved in the regulated transcription of nearly all RNA polymerase II-dependent genes. Mediator functions as a bridge to convey information from gene-specific regulatory proteins to the basal RNA polymerase II transcription machinery. Mediator is recruited to promoters by direct interactions with regulatory proteins and serves as a scaffold for the assembly of a functional preinitiation complex with RNA polymerase II and the general transcription factors.
Mediator of RNA polymerase II transcription subunit 23 (MED23, UniProt Q9ULK4). Required for transcriptional activation subsequent to the assembly of the preinitiation complex (By similarity). Component of the Mediator complex, a coactivator involved in the regulated transcription of nearly all RNA polymerase II-dependent genes. Mediator functions as a bridge to convey information from gene-specific regulatory proteins to the basal RNA polymerase II transcription machinery. Mediator is recruited to promoters by direct interactions with regulatory proteins and serves as a scaffold for the assembly of a functional preinitiation complex with RNA polymerase II and the general transcription factors. Required for transcriptional activation by adenovirus E1A protein. Required for ELK1-dependent transcriptional activation in response to activated Ras signaling.
Mediator of RNA polymerase II transcription subunit 6 (MED6, UniProt O75586). Component of the Mediator complex, a coactivator involved in the regulated transcription of nearly all RNA polymerase II-dependent genes. Mediator functions as a bridge to convey information from gene-specific regulatory proteins to the basal RNA polymerase II transcription machinery. Mediator is recruited to promoters by direct interactions with regulatory proteins and serves as a scaffold for the assembly of a functional preinitiation complex with RNA polymerase II and the general transcription factors.